rpgrip1 (ZFIN:ZDB-GENE-091204-394)
Organism: Danio rerio
Type: Gene Ontology causal activity model

Annotated activities:
- rpgrip1 acts causally upstream of or within retinal rod cell development [PMID 29203866]
- rpgrip1 acts causally upstream of or within photoreceptor cell outer segment organization [PMID 29203866]